IP3R3
Class: ligand-gated ion channel
Family: IP3 receptors
Genes: human ITPR3; mouse Itpr3; rat Itpr3

Ligands:
Endogenous: Ca2+ (activator, non-selective; human; nM range)
Endogenous: IP3 (activator, non-selective; human; endogenous; nM - μM range)
decavanadate (antagonist, non-selective; human; μM range)